NrtR regulon
Shewanella sp W3-18-1, RegPrecise 3

Biological process: NAD biosynthesis
Effector: Adenosine diphosphate ribose
Regulator family: NrtR
Regulator locus tag: Sputw3181_1680
Regulog: NrtR - Shewanellaceae
Regulator type: Transcription factor
Regulation mode: repressor
Size: 2 genes in 1 operons
Method: comparative genomics reconstruction; positions are relative to the first gene's start codon

Regulated operons:
- prs-nadV. Sites: ATAGTGTCTAAAGGACACTAT at -170 (score 6.7); ATAATGTCTTTAAGACACTAT at -84 (score 6.6). Genes: prs (Sputw3181_1681): Ribose-phosphate pyrophosphokinase (EC 2.7.6.1); nadV (Sputw3181_1682): Nicotinamide phosphoribosyltransferase (EC 2.4.2.12).
